Relations of Homo sapiens COX5A in Recon X, through Pathway Commons
The pairs below are inferred automatically from reactions and complexes. Any citations are for those, not for the pair itself.

COX5A catalyses a step that follows the step catalysed by ALDH1B1 [PMID 10453733, 10869362, 11047755, 12241082]; ALDH2 [PMID 10453733, 10869362, 11047755, 12241082]; ALDH3A2 [PMID 10453733, 10869362, 11047755, 12241082]; ALDH7A1 [PMID 10453733, 10869362, 11047755, 12241082]; ALDH9A1 [PMID 10453733, 10869362, 11047755, 12241082]; CYB5D1 [PMID 10869362, 12241082, 18831974]; SUOX [PMID 10869362, 12241082, 14729666]; VNN1 [PMID 10453733, 10869362, 11047755, 12241082]; VNN2 [PMID 10453733, 10869362, 11047755, 12241082]; VNN3P [PMID 10453733, 10869362, 11047755, 12241082].
COX5A catalyses a step that precedes the step catalysed by ALDH1B1 [PMID 10453733, 10869362, 11047755, 12241082]; ALDH2 [PMID 10453733, 10869362, 11047755, 12241082]; ALDH3A2 [PMID 10453733, 10869362, 11047755, 12241082]; ALDH7A1 [PMID 10453733, 10869362, 11047755, 12241082]; ALDH9A1 [PMID 10453733, 10869362, 11047755, 12241082]; CYB5D1 [PMID 10869362, 12241082, 18831974]; SOD2 [PMID 9376114, 10869362, 12241082, 12649272]; SUOX [PMID 10869362, 12241082, 14729666]; VNN1 [PMID 10453733, 10869362, 11047755, 12241082]; VNN2 [PMID 10453733, 10869362, 11047755, 12241082]; VNN3P [PMID 10453733, 10869362, 11047755, 12241082].
COX5A controls consumption of ferrocytochrome c [PMID 10869362, 12241082].
COX5A controls production of ferricytochrome c [PMID 10869362, 12241082]; superoxide [PMID 10869362, 12241082].
COX5A is in a complex with COX4I1 [PMID 14681455, 23260140, 30030361, 30030519]; COX4I2; COX5B [PMID 14681455, 30030361, 30030519]; COX6A1 [PMID 14681455, 30030361, 30030519]; COX6A2; COX6B1 [PMID 14681455, 30030361, 30030519]; COX6B2; COX6C [PMID 14681455, 23260140, 30030361, 30030519]; COX7A1; COX7A2 [PMID 14681455, 30030361, 30030519]; COX7A2L; COX7B [PMID 14681455, 30030361, 30030519]; COX7B2; COX7C [PMID 14681455, 30030361, 30030519]; COX8A [PMID 14681455, 30030361, 30030519]; COX8C.